EC 1.8.1.M5 (BRENDA)
MetaCyc pathways: dissimilatory sulfate reduction I (to hydrogen sufide)); sulfur oxidation IV (intracellular sulfur); superpathway of tetrathionate reduction (Salmonella typhimurium); superpathway of thiosulfate metabolism (Desulfovibrio sulfodismutans)